Glycine biosynthesis in Pyrobaculum arsenaticum (strain DSM 13514 / JCM 11321 / PZ6)

Class: Amino-acid biosynthesis

Sub-pathway: glycine from L-serine
Step 1 of 1: Serine hydroxymethyltransferase, gene glyA (Pars_0048), UniProt A4WGZ8, EC 2.1.2.-
  Cofactors: pyridoxal 5'-phosphate
  Location: Cytoplasm
  Function: Catalyzes the reversible interconversion of serine and glycine with a modified folate serving as the one-carbon carrier. Also exhibits a pteridine-independent aldolase activity toward beta-hydroxyamino acids, producing glycine and aldehydes, via a retro-aldol mechanism.
  Evidence for the pathway: by sequence model
